# Multiphosphoryl transfer protein 2 (ptsA, b3947, UniProt P32670); also called MTP 2, Phosphoenolpyruvate-protein phosphotransferase, Enzyme I-Ani, Phosphotransferase system enzyme I, Phosphocarrier protein HPr, Protein H, Fructose-like phosphotransferase enzyme IIA component, PTS system fructose-like EIIA component

Organism: Escherichia coli K-12 MG1655
EC: 2.7.3.9, 2.7.1.202
Location: Cytoplasm (Potential)
General function: Involved in transferase activity, transferring phosphorus-containing groups
Specific function: The phosphoenolpyruvate-dependent sugar phosphotransferase system (PTS), a major carbohydrate active -transport system, catalyzes the phosphorylation of incoming sugar substrates concomitant with their translocation across the cell membrane

## Pathways
Phosphotransferase system (PTS) (ec02060)

## Reactions
Phosphoenolpyruvic acid + Protein histidine <=> Pyruvic acid + Protein N(pi)-phospho-L-histidine
Protein EIIA N(pi)-phospho-L-histidine + protein EIIB => protein EIIA + protein EIIB N(pi)-phospho-L-histidine/cysteine

## Metabolites
Phosphoenolpyruvic acid; Pyruvic acid

## Gene Ontology
Component: cell part; cytoplasm; intracellular part
Function: catalytic activity; cation transmembrane transporter activity; cation:sugar symporter activity; ion transmembrane transporter activity; phosphoenolpyruvate-protein phosphotransferase activity; phosphotransferase activity, nitrogenous group as acceptor; solute:cation symporter activity; substrate-specific transmembrane transporter activity; sugar:hydrogen symporter activity; transferase activity; transferase activity, transferring phosphorus-containing groups; transmembrane transporter activity; transporter activity
Process: carbohydrate transport; cellular metabolic process; establishment of localization; metabolic process; phosphate metabolic process; phosphoenolpyruvate-dependent sugar phosphotransferase system; phosphorus metabolic process; phosphorylation; transport

## References
PMID 8265357, PMID 9278503, PMID 16738553, PMID 7773398, PMID 16397293